MNXR181977: Ara-C kinase

Reaction: dTDP (MNXM152) + H(+) (MNXM1) + dCMP (MNXM266) = dTTP (MNXM394) + 2'-deoxycytidine (MNXM704)
Mass and charge balanced.
Compounds:
- dTDP (MNXM152; chebi:58369), C10H13N2O11P2, charge -3, SMILES CC1=CN([C@H]2C[C@H](O)[C@@H](COP(=O)([O-])OP(=O)([O-])[O-])O2)C(=O)NC1=O
- H(+) (MNXM1; mnx:PROTON), H, charge 1, SMILES [H+]
- dCMP (MNXM266; chebi:57566), C9H12N3O7P, charge -2, SMILES NC1=NC(=O)N([C@H]2C[C@H](O)[C@@H](COP(=O)([O-])[O-])O2)C=C1
- dTTP (MNXM394; chebi:37568), C10H13N2O14P3, charge -4, SMILES CC1=CN([C@H]2C[C@H](O)[C@@H](COP(=O)([O-])OP(=O)([O-])OP(=O)([O-])[O-])O2)C(=O)NC1=O
- 2'-deoxycytidine (MNXM704; chebi:15698), C9H13N3O4, charge 0, SMILES NC1=NC(=O)N([C@H]2C[C@H](O)[C@@H](CO)O2)C=C1
EC numbers: 2.7.1.74 (deoxycytidine kinase)

The same reaction in each source database:
- ModelSEED rxn36688 (Ara-C kinase; 2'-deoxycytidine kinase; DEOXYCYTIDINE-KINASE-RXN.c.metaexp.TDP_TTP; NTP:deoxycytidine 5'-phosphotransferase; arabinofuranosylcytosine kinase; deoxycytidine kinase; deoxycytidine kinase (phosphorylating); deoxycytidine-cytidine kinase): TTP + Deoxycytidine = H+ + dCMP + dTDP
